(R)-Hydroxydodecanoyl-5-en-CoA (cpd16753) in ModelSEED biochemistry

formula C33H52N7O18P3S, charge -4, mass 959.0

BiGG R_3hcddec5ecoa

Formed in:
- CoA + H+ + (R)-3-hydroxy-cis-dodec-5-enoyl-[acyl-carrier protein] <=> ACP + (R)-Hydroxydodecanoyl-5-en-CoA (rxn12754)
- CoA + C12:1-Medium-chain length Polyhydroxyalkanoate. <=> Medium-chain length Polyhydroxyalkanoate growing. + (R)-Hydroxydodecanoyl-5-en-CoA (rxn12761)